Pathway figure: Signaling pathways activated by AKT1(E17K)
Paper: Effect of AKT1 (p. E17K) Hotspot Mutation on Malignant Tumorigenesis and Prognosis. Ying Chen, et al. Front Cell Dev Biol. 2020;8:573599. PMC7573235, F4
Candidate Homo sapiens genes, from OCR of the figure and alias matching: IGF1, PTEN, PDK1, ILK, PIM1, PIM2, IRS1, TRAF6, DDX21

Caption: Schematic representation of the signaling pathways activated by AKT1(E17K). Thick lines represent the enhanced effect of AKT1(E17K) mutations on the pathway in contrast to AKT1(WT). E17K-mediated cellular down-regulation of EGFR protein synthesis leads to downstream activation of mTOR and p70S6 kinase in the AKT signaling pathway, which in turn phosphorylates and down-regulates insulin receptor substrate-1 (IRS-1), thereby affecting ligand binding to insulin and insulin-like growth factor 1 (IGF-1) receptors, negatively feedback-regulating AKT activation, and ultimately protein synthesis rate. E17K mutants may mediate disruption of cellular post-transcriptional mechanisms by reducing DDX21 levels. TRAF6 is an E3 ligase that contributes to the localization and phosphorylation of AKT membranes through ubiquitination with the K-63 linkage of AKT. High ubiquitination of E17K promotes phosphorylation of the E3 ligase HDM2, which then targets the NFAT transcription factor for ubiquitin-proteasome degradation, leading to the termination of transcriptional activity; these events are described in detail below.
